Curated chemical-gene interactions, Comparative Toxicogenomics Database
Organism: Cavia porcellus

Interactions in context:
- the compound metabolite binds to and results in decreased activity of OPRD1 protein (PMID 17142049)
- the compound binds to and results in increased activity of OPRM1 protein (PMID 17142049)
- the compound metabolite binds to and results in decreased activity of OPRM1 protein (PMID 17142049)

Compound: endomorphin 2 (MeSH C105294)
